The same cytokines are responsible for metabolic factors leading to cancer growth, fatigue, and temperature dysregulation (fever)
Feeling too hot or cold after breast cancer: Is it just a nuisance or a potentially important prognostic factor?. KATHLEEN M. KOKOLUS, et al. Int J Hyperthermia. ;26(7):662-680. PMC3012377, F4

The same cytokines are responsible for metabolic factors leading to cancer growth, fatigue, and temperature dysregulation (fever). High levels of TNF-α and IL-6 affect blood concentration and makeup leading to fatigue (blue). Increases in TNF-α and IL-6 promote metabolic syndrome (green) which induces gluconeogenesis and adipocyte production. These bodily changes lead to an upregulation of various immune regulators that result in cancer development and growth. These cytokines also lead to fever via a PGE-2 dependent pathway (red). Temperature dysregulation (feeling cold) has been related to fatigue and may also be associated with cancer growth. RBC: red blood cell; COX-2: inducible cyclo-oxygenase, PGE2: prostaglandin E2; IGF-1: insulin-like growth factor 1; NF-κB: nuclear factor kappa-light-chain-enhancer of activated B cells; ROS: reactive oxygen species; DNA: deoxyribonucleic acid; VEGF: vascular endothelial growth factor

Candidate Homo sapiens genes, from OCR of the figure and alias matching: VEGFB, TNF, TRO, VEGFD, VEGFA, NFKB1, IL6, VEGFC, PGF
